Organism: Pongo abelii (Sumatran orangutan) (Pongo pygmaeus abelii)

Member: Galactose mutarotase, gene GALM, UniProt Q5R8U1, EC 5.1.3.3
  beta-D-galactose => alpha-D-galactose [RHEA:28675]
  alpha-D-glucose = beta-D-glucose [RHEA:10264]
  Location: Cytoplasm
  Function: Mutarotase that catalyzes the interconversion of beta-D-galactose and alpha-D-galactose during galactose metabolism. Beta-D-galactose is metabolized in the liver into glucose 1-phosphate, the primary metabolic fuel, by the action of four enzymes that constitute the Leloir pathway: GALM, GALK1 (galactokinase), GALT (galactose-1-phosphate uridylyltransferase) and GALE (UDP-galactose-4'-epimerase). Involved in the maintenance of the equilibrium between the beta- and alpha-anomers of galactose, therefore ensuring a sufficient supply of the alpha-anomer for GALK1. Also active on D-glucose although shows a preference for galactose over glucose.
  Evidence for the pathway: by similarity
Member: Hexokinase-1, gene HK1, UniProt Q5RC71, EC 2.7.1.1
  a D-hexose + ATP => a D-hexose 6-phosphate + ADP + H(+) [RHEA:22740]
  D-fructose + ATP => D-fructose 6-phosphate + ADP + H(+) [RHEA:16125]
  D-glucose + ATP => D-glucose 6-phosphate + ADP + H(+) [RHEA:17825]
  D-mannose + ATP => D-mannose 6-phosphate + ADP + H(+) [RHEA:11028]
  D-glucosamine + ATP => D-glucosamine 6-phosphate + ADP + H(+) [RHEA:10948]
  Regulation: Hexokinase is an allosteric enzyme inhibited by its product D-glucose 6-phosphate. Hexokinase activity is inhibited by N-acetyl-D-glucosamine.
  Location: Mitochondrion outer membrane; Peripheral membrane protein. Cytoplasm, cytosol
  Function: Catalyzes the phosphorylation of various hexoses, such as D-glucose, D-glucosamine, D-fructose, D-mannose and 2-deoxy-D-glucose, to hexose 6-phosphate (D-glucose 6-phosphate, D-glucosamine 6-phosphate, D-fructose 6-phosphate, D-mannose 6-phosphate and 2-deoxy-D-glucose 6-phosphate, respectively). Does not phosphorylate N-acetyl-D-glucosamine (By similarity). Mediates the initial step of glycolysis by catalyzing phosphorylation of D-glucose to D-glucose 6-phosphate (By similarity). Involved in innate immunity and inflammation by acting as a pattern recognition receptor for bacterial peptidoglycan. When released in the cytosol, N-acetyl-D-glucosamine component of bacterial peptidoglycan inhibits the hexokinase activity of HK1 and causes its dissociation from mitochondrial outer membrane, thereby activating the NLRP3 inflammasome (By similarity).
  Evidence for the pathway: by similarity

Pathway: hexose metabolism (carbohydrate metabolism) in Pongo abelii (Sumatran orangutan) (Pongo pygmaeus abelii).
